MNXR179781: R_L_ascorbate_hydrogen_peroxide_oxidoreductase

Reaction: L-dehydroascorbic acid + H2O = L-ascorbate + H2O2
Not balanced or not checked.
Compounds:
- L-dehydroascorbic acid (MNXM1108062; chebi:27956), C6H6O6, charge 0, SMILES O=C1O[C@H]([C@@H](O)CO)C(=O)C1=O
- H2O (WATER; mnx:WATER), H2O, charge 0, SMILES [H]O[H]
- L-ascorbate (MNXM727871; chebi:38290), C6H7O6, charge -1, SMILES O=C1O[C@H]([C@@H](O)CO)C([O-])=C1O
- H2O2 (MNXM732620; chebi:16240), H2O2, charge 0, SMILES [H]OO[H]

The same reaction in each source database:
- ModelSEED rxn31399 (R_L_ascorbate_hydrogen_peroxide_oxidoreductase; R_R00644_m): H2O2 + L-Ascorbate = H2O + 2 H+ + Dehydroascorbate
